Il10ra
Organism: Mus musculus
Protein name: Interleukin-10 receptor subunit alpha

Ligands in cell-cell communication lists:
Il10 (Interleukin-10): listed by Baccin 2020, Cain 2020, CellTalkDB, ConnectomeDB2025, NicheNet v1, OmniPath ligrecextra, Skelly 2018, Yuzwa 2016; stimulation; Interleukin; secreted ligand; curators' verdict: not expressed; PMID 12974481, 10231374, 11485736, 11717514, 7759550, 8248239, 20462497, 12513909, 8897595, 17145710, 11591769, 21071413, 15837194, 10788470, 9568901, 33737461, 8120391, 19161426, 26260587, 17208301, 23331499, 10347215
Il22 (Interleukin-22): listed by Baccin 2020, Cain 2020, LIANA mouse consensus, NicheNet v1, OmniPath ligrecextra; stimulation; Interleukin; secreted ligand; curators' verdict: not expressed; PMID 58985, 10875937
Il22b (Interleukin-22b): listed by OmniPath ligrecextra; stimulation; PMID 58985, 10875937
Iltifb: listed by LIANA mouse consensus